# Serine/threonine-protein kinase PLK1 (gene PLK1, UniProt Q2TA25, BMDBP01199)

Organism: Bos taurus
Type: enzyme
EC: 2.7.11.21
General function: Involved in ATP binding
Specific function: Serine/threonine-protein kinase that performs several important functions throughout M phase of the cell cycle, including the regulation of centrosome maturation and spindle assembly, the removal of cohesins from chromosome arms, the inactivation of anaphase-promoting complex/cyclosome (APC/C) inhibitors, and the regulation of mitotic exit and cytokinesis. Polo-like kinase proteins acts by binding and phosphorylating proteins are that already phosphorylated on a specific motif recognized by the POLO box domains. Phosphorylates BORA, BUB1B/BUBR1, CCNB1, CDC25C, CEP55, ECT2, ERCC6L, FBXO5/EMI1, FOXM1, KIF20A/MKLP2, CENPU, NEDD1, NINL, NPM1, NUDC, PKMYT1/MYT1, KIZ, PPP1R12A/MYPT1, PRC1, RACGAP1/CYK4, SGO1, STAG2/SA2, TEX14, TOPORS, p73/TP73, TPT1, WEE1 and HNRNPU. Plays a key role in centrosome functions and the assembly of bipolar spindles by phosphorylating KIZ, NEDD1 and NINL. NEDD1 phosphorylation promotes subsequent targeting of the gamma-tubulin ring complex (gTuRC) to the centrosome, an important step for spindle formation. Phosphorylation of NINL component of the centrosome leads to NINL dissociation from other centrosomal proteins. Involved in mitosis exit and cytokinesis by phosphorylating CEP55, ECT2, KIF20A/MKLP2, CENPU, PRC1 and RACGAP1. Recruited at the central spindle by phosphorylating and docking PRC1 and KIF20A/MKLP2; creates its own docking sites on PRC1 and KIF20A/MKLP2 by mediating phosphorylation of sites subsequently recognized by the POLO box domains. Phosphorylates RACGAP1, thereby creating a docking site for the Rho GTP exchange factor ECT2 that is essential for the cleavage furrow formation. Promotes the central spindle recruitment of ECT2. Plays a central role in G2/M transition of mitotic cell cycle by phosphorylating CCNB1, CDC25C, FOXM1, CENPU, PKMYT1/MYT1, PPP1R12A/MYPT1 and WEE1. Part of a regulatory circuit that promotes the activation of CDK1 by phosphorylating the positive regulator CDC25C and inhibiting the negative regulators WEE1 and PKMYT1/MYT1. Also acts by mediating phosphorylation of cyclin-B1 (CCNB1) on centrosomes in prophase. Phosphorylates FOXM1, a key mitotic transcription regulator, leading to enhance FOXM1 transcriptional activity. Involved in kinetochore functions and sister chromatid cohesion by phosphorylating BUB1B/BUBR1, FBXO5/EMI1 and STAG2/SA2. PLK1 is high on non-attached kinetochores suggesting a role of PLK1 in kinetochore attachment or in spindle assembly checkpoint (SAC) regulation. Required for kinetochore localization of BUB1B. Regulates the dissociation of cohesin from chromosomes by phosphorylating cohesin subunits such as STAG2/SA2. Phosphorylates SGO1: required for spindle pole localization of isoform 3 of SGO1 and plays a role in regulating its centriole cohesion function. Mediates phosphorylation of FBXO5/EMI1, a negative regulator of the APC/C complex during prophase, leading to FBXO5/EMI1 ubiquitination and degradation by the proteasome. Acts as a negative regulator of p53 family members: phosphorylates TOPORS, leading to inhibit the sumoylation of p53/TP53 and simultaneously enhance the ubiquitination and subsequent degradation of p53/TP53. Phosphorylates the transactivation domain of the transcription factor p73/TP73, leading to inhibit p73/TP73-mediated transcriptional activation and pro-apoptotic functions. Phosphorylates BORA, and thereby promotes the degradation of BORA. Contributes to the regulation of AURKA function. Also required for recovery after DNA damage checkpoint and entry into mitosis.Phosphorylates MISP, leading to stabilization of cortical and astral microtubule attachments required for proper spindle positioning. Together with MEIKIN, acts as a regulator of kinetochore function during meiosis I: required both for mono-orientation of kinetochores on sister chromosomes and protection of centromeric cohesin from separase-mediated cleavage. Phosphorylates CEP68 and is required for its degradation. Regulates nuclear envelope breakdown during prophase by phosphorylating DCTN1 resulting in its localization in the nuclear envelope. Phosphorylates the heat shock transcription factor HSF1, promoting HSF1 nuclear translocation upon heat shock. Phosphorylates HSF1 also in the early mitotic period; this phosphorylation regulates HSF1 localization to the spindle pole, the recruitment of the SCF(BTRC) ubiquitin ligase complex induicing HSF1 degradation, and hence mitotic progression. Regulates mitotic progression by phosphorylating RIOK2 (By similarity).

## Associated metabolites
ADP